sox19b (ZFIN:ZDB-GENE-010111-1)
GO-CAM causal activity model. Organism: Danio rerio.

Annotated activities:
- sox19b acts causally upstream of or within epiboly involved in gastrulation with mouth forming second [mutant phenotype: PMID 22209980]
- sox19b acts causally upstream of or within positive regulation of DNA-templated transcription [direct assay: PMID 16408288]
- sox19b acts causally upstream of or within dorsal/ventral axis specification [mutant phenotype: PMID 21467072]
- sox19b acts causally upstream of or within dorsal/ventral pattern formation [direct assay: PMID 22522081]
Other statements:
- sox19b (contributes to DNA-binding transcription factor activity) [direct assay: PMID 16408288]
- sox19b (part of transcription regulator complex) [curator inference: PMID 16408288]